Regulated operon: ydcA
Organism: Bacillus subtilis 168
Source: DBTBS 4.1

Genes
Genes Synonyms Direction Genome position Function COG ID
ydcA
- 515016..515615 COG0705R

Operon evidence: upstream and downstream genes are transcribed in the opposite direction
Reference: Eichenberger P, et al. (2003), Genbank AB001488
Comments: No terminator listed in Genbank AB001488

Promoters

Binding factor Regulation Location Absolute position Binding seq.(cis-element) Experimental evidence
SigE Promoter -40:+7 515643..515689 TACGTACTATTTAAATGGTTTGTCTCATAAACGTGTTACTATAGATA Eichenberger P, et al. (2003): AR, 5'-RACE-PCR

Terminator

Terminator sequence Absolute position Position from stop codon Free energy [kcal/mol] Downstream of
CAAAATCCTAAAATGGTTTTCATTTTAGGATTTTGTCATCTTTTC
     >>>>>>>>>>>   <<<<<<<<<<<
514966..514990
26..50
-13.8
ydcA
